# Iron sucrose (USP)
KEGG drug D04616
Also called: Ferric oxide, saccharated; Sucroferric oxyhydroxide; Venofer (TN); Velphoro (TN)

Efficacy:
- Anti-anemic, Hematinic, Supplement (iron)

Class:
- Blood modifier agent
- DG01694  Iron preparation

Classification:
- Anatomical Therapeutic Chemical (ATC) classification > B BLOOD AND BLOOD FORMING ORGANS > B03 ANTIANEMIC PREPARATIONS > B03A IRON PREPARATIONS > B03AB Iron trivalent, oral preparations > B03AB02 Saccharated iron oxide
- USP drug classification > Electrolytes/Minerals/Metals/Vitamins > Phosphate Binders > Sucroferric Oxyhydroxide
- Therapeutic category of drugs in Japan > 2  Agents affecting individual organs > 21  Cardiovascular agents > 219  Miscellaneous > 2190  Miscellaneous
- Therapeutic category of drugs in Japan > 3  Agents affecting metabolism > 32  Nutrients, tonics > 322  Mineral preparations > 3222  Iron compounds
- Risk category of Japanese OTC drugs > Second-class OTC drugs > Inorganic and organic chemicals > Ferric oxide, saccharated
- Drug groups > Blood modifier agent > DG01694  Iron preparation

Comment:
- Iron preparation
- Control of serum phosphorus levels in patients with chronic kidney disease on dialysis
- Same as: C19519
- Therapeutic category: 2190 3222
- ATC code: B03AB02
- Product: D04616<JP/US>

Cross-references:
- CAS: 8047-67-4
- PubChem: 17398130
